# transmembrane protein 43
KEGG ortholog K27488
Symbol: TMEM43

## Pathways
  Cytoskeleton in muscle cells (map04820)

## Diseases
  Arrhythmogenic right ventricular cardiomyopathy (H00293)
  Emery-Dreifuss muscular dystrophy (H00563)
  Auditory neuropathy (H02339)

## Genes in model organisms
  Homo sapiens (human): TMEM43
  Mus musculus (house mouse): Tmem43
  Drosophila melanogaster (fruit fly): Tmem43
  Rattus norvegicus (rat): Tmem43
  Danio rerio (zebrafish): tmem43

## References
  Dreger M et al. Nuclear envelope proteomics: novel integral membrane proteins of the inner nuclear membrane. Proc Natl Acad Sci U S A 98:11943-8 (2001) doi:10.1073/pnas.211201898
